MNXR207142: reaction in the MetaNetX namespace

Reaction: glycocholate [side 1] + Lepidimoide [side 1] = glycocholate [side 2] + Lepidimoide [side 2]
Mass and charge balanced. Transport between compartments.
Compounds:
- glycocholate (MNXM1371202; chebi:29746), C26H42NO6, charge -1, SMILES C[C@H](CCC(=O)NCC(=O)[O-])[C@H]1CC[C@H]2[C@@H]3[C@H](O)C[C@@H]4C[C@H](O)CC[C@]4(C)[C@H]3C[C@H](O)[C@]12C
- Lepidimoide (MNXM1581345; vmhM:HC01787), C12H17NaO10, charge 0, SMILES C[C@@H]1O[C@H](O)[C@H](O[C@H]2OC(C(=O)[O-])=C[C@H](O)[C@H]2O)[C@H](O)[C@H]1O.[Na+]

The same reaction in each source database:
- VMH r0992: glycocholate [extracellular] + Lepidimoide [extracellular] => glycocholate [cytosol] + Lepidimoide [cytosol]
